MNXR96528: Phosphatidylinositol synthase (Homo sapiens, C16:0, C16:0)

Reaction: CMP + Phosphatidylinositol (homo sapiens, C16:0, C16:0) = myo-inositol + CDP diacylglycerol (homo sapiens, C16:0, C16:0)
Not balanced or not checked.
Compounds:
- CMP (MNXM1103302; chebi:60377), C9H12N3O8P, charge -2, SMILES NC1=NC(=O)N([C@@H]2O[C@H](COP(=O)([O-])[O-])[C@@H](O)[C@H]2O)C=C1
- Phosphatidylinositol (homo sapiens, C16:0, C16:0) (MNXM147259; biggM:pail_hs_16_0_16_0)
- myo-inositol (MNXM1105941; chebi:17268), C6H12O6, charge 0, SMILES O[C@H]1[C@H](O)[C@@H](O)[C@H](O)[C@@H](O)[C@H]1O
- CDP diacylglycerol (homo sapiens, C16:0, C16:0) (MNXM148140; biggM:cdpdag_hs_16_0_16_0)

The same reaction in each source database:
- BiGG CDIPTr_16_0_16_0 (Phosphatidylinositol synthase (Homo sapiens, C16:0, C16:0)): CMP C9H12N3O8P + H+ + Phosphatidylinositol (homo sapiens, C16:0, C16:0) = Myo-Inositol + CDP diacylglycerol (homo sapiens, C16:0, C16:0)
